EC 1.1.1.371: scyllo-inositol 2-dehydrogenase (NADP+) (BRENDA)
Reaction: scyllo-Inositol + NADP+ = 2,4,6/3,5-pentahydroxycyclohexanone + NADPH + H+
Class: Oxidoreductases > Acting on the CH-OH group of donors > With NAD+ or NADP+ as acceptor
Synonyms: iolU, IolW, NADP+-dependent SI dehydrogenase, yulF, yvaA

Protein in Bacillus subtilis: iolW (O32223) [Morinaga 2010]; iolU (O05265), iolW (O32223) [Kang 2017]
Natural substrates and products in Bacillus subtilis: scyllo-inositol + NADP+ -> 2,4,6/3,5-pentahydroxycyclohexanone + NADPH + H+ [Kang 2017]
Substrates and products in Bacillus subtilis: scyllo-inositol + NADP+ <=> 2,4,6/3,5-pentahydroxycyclohexanone + NADPH + H+ (no activity with NAD+; product: 2,4,6/3,5-pentahydroxycyclohexanone i.e. (2R,3S,4s,5R,6S)-2,3,4,5,6-pentahydroxycyclohexanone i.e. scyllo-inosose) [Morinaga 2010]; scyllo-inositol + NADP+ -> 2,4,6/3,5-pentahydroxycyclohexanone + NADPH + H+ (recombinant His6-tagged YulF converts scyllo-inosose into SI in an NADPH-dependent manner) [Kang 2017]
Cofactors in Bacillus subtilis: NADP+ (no activity with NAD+) [Morinaga 2010]; NADP+ [Kang 2017]
KM in Bacillus subtilis: 0.027 mM for NADPH (pH 7.5, 37°C) [Morinaga 2010]; 0.096 mM for NADP+ (pH 7.5, 37°C) [Morinaga 2010]; 1.68 mM for 2,4,6/3,5-pentahydroxycyclohexanone (pH 7.5, 37°C) [Morinaga 2010]; 34.3 mM for scyllo-Inositol (pH 7.5, 37°C) [Morinaga 2010]
Function in Bacillus subtilis: evolution (IolW shares a significant similarity with YulF, another NADP+-dependent SI dehydrogenase) [Kang 2017]; evolution (YulF shares a significant similarity with IolW, another NADP+-dependent SI dehydrogenase) [Kang 2017]; when yulF is overexpressed instead of iolW in the Bacillus subtilis cell factory, scyllo-inositol is produced from myo-inositol, suggesting a similar function to iolW [Kang 2017]
Expression in Bacillus subtilis: up-regulated (induced during growth on scyllo-inositol) [Morinaga 2010]
Source tissue in Bacillus subtilis: culture condition:scyllo-inositol-grown cell [Morinaga 2010]
pH optimum in Bacillus subtilis: 7.5 (assay at) [Morinaga 2010]
Temperature optimum in Bacillus subtilis: 37 °C (assay at) [Morinaga 2010]
Cloning in Bacillus subtilis: expression in Escherichia coli as a C-terminally His6-tagged fusion protein [Morinaga 2010]; gene iolW, DNA and amino acid sequence determination and analysis, the gene belongs to the Gfo/Idh/MocA family [Kang 2017]; gene yulF, DNA and amino acid sequence determination and analysis, the gene belongs to the Gfo/Idh/MocA family, recombinant expression of His6-tagged YulF [Kang 2017]
Names used in Bacillus subtilis: IolW [Morinaga 2010, Kang 2017]; yvaA (formerly, gene name) [Morinaga 2010]; iolU [Kang 2017]; NADP+-dependent SI dehydrogenase [Kang 2017]; yulF [Kang 2017]

Protein in Bacillus subtilis 168: iolW (O32223) [Morinaga 2010]; iolU (O05265), iolW (O32223) [Kang 2017]
Natural substrates and products in Bacillus subtilis 168: scyllo-inositol + NADP+ -> 2,4,6/3,5-pentahydroxycyclohexanone + NADPH + H+ [Kang 2017]
Substrates and products in Bacillus subtilis 168: scyllo-inositol + NADP+ <=> 2,4,6/3,5-pentahydroxycyclohexanone + NADPH + H+ (no activity with NAD+; product: 2,4,6/3,5-pentahydroxycyclohexanone i.e. (2R,3S,4s,5R,6S)-2,3,4,5,6-pentahydroxycyclohexanone i.e. scyllo-inosose) [Morinaga 2010]; scyllo-inositol + NADP+ -> 2,4,6/3,5-pentahydroxycyclohexanone + NADPH + H+ (recombinant His6-tagged YulF converts scyllo-inosose into SI in an NADPH-dependent manner) [Kang 2017]

References:
[Morinaga 2010] Morinaga, T.; Ashida, H.; Yoshida, K. Identification of two scyllo-inositol dehydrogenases in Bacillus subtilis (2010), Microbiology, 156, 1538-1546.
[Kang 2017] Kang, D.M.; Tanaka, K.; Takenaka, S.; Ishikawa, S.; Yoshida, K.I. Bacillus subtilis iolU encodes an additional NADP(+)-dependent scyllo-inositol dehydrogenase (2017), Biosci. Biotechnol. Biochem., 81, 1026-1032 .